One subsystem of Ankrah2021 - Genome scale metabolic model of Drosophila gut microbe Lactobacillus plantarum (BioModels MODEL2002040006), a genome-scale metabolic model of Lactiplantibacillus plantarum: 2 reactions and 2 genes.

reaction | equation | compartment | EC | gene rule | PMID
Mannose-6-phosphate isomerase | D-Mannose 6-phosphate <=> D-Fructose 6-phosphate | cytoplasm | 5.3.1.8 | LpDm1_1316 | -
Phosphomannomutase | D-Mannose 6-phosphate <=> D-Mannose 1-phosphate | cytoplasm | 5.4.2.8 | LpDm1_1250 | -

Subsystem: GDP-Mannose Biosynthesis